Curated chemical-gene interactions, Comparative Toxicogenomics Database
Organism: Danio rerio

Interactions in context:
- the compound inhibits the reaction [[6-fluorotestosterone co-treated with Norgestrel] binds to and results in increased activity of AR protein] (PMID 33049310)
- the compound binds to and results in increased activity of ESR1 protein (PMID 33049310)
- the compound binds to and results in increased activity of ESR2A protein (PMID 33049310)
- the compound binds to and results in increased activity of ESR2B protein (PMID 33049310)

Compound: 2-tolidine (MeSH C009501)
